MNXR184761: reaction in the MetaNetX namespace

Reaction: 17R-hydroxy-(4Z,7Z,10Z,13Z,15E,19Z)-docosahexaenoate (MNXM33735) + NADP(+) (MNXM5) + H2O (WATER) = (4Z,7Z,10Z,13Z,15E,17R,19Z)-17-hydroperoxydocosahexaenoic acid (MNXM33736) + NADPH (MNXM738702)
Mass and charge balanced.

The same reaction in each source database:
- ModelSEED rxn42707: NADPH + H+ + (4Z,7E,10Z,13Z,15Z,17R,19Z)-17-hydroperoxydocosa 4,7,10,13,15,19-hexaenoate = H2O + NADP + (4Z,7E,10Z,13Z,15Z,17R,19Z)-17-hydroxydocosa 4,7,10,13,15,19-hexaenoate
